tyrphostin A9
Mus musculus, Comparative Toxicogenomics Database, MeSH C406122

Effects on cell and tissue processes:
- tyrphostin A9 inhibits the reaction [[5-chloro-2-methyl-4-isothiazolin-3-one co-treated with 2-methyl-4-isothiazolin-3-one] results in increased positive regulation of peptidyl-tyrosine phosphorylation], in Langerhans Cells, Cells, Cultured (PMID 10025724)
- tyrphostin A9 inhibits the reaction [[5-chloro-2-methyl-4-isothiazolin-3-one co-treated with 2-methyl-4-isothiazolin-3-one] results in increased positive regulation of peptidyl-tyrosine phosphorylation], in Dendritic Cells, Cell Line (PMID 10025724)
- tyrphostin A9 inhibits the reaction [Picryl Chloride results in increased positive regulation of peptidyl-tyrosine phosphorylation], in Langerhans Cells, Cells, Cultured (PMID 10025724)
- tyrphostin A9 inhibits the reaction [Picryl Chloride results in increased positive regulation of peptidyl-tyrosine phosphorylation], in Dendritic Cells, Cell Line (PMID 10025724)
